JSHT alleviated LPS-induced inflammation in RAW 264
Jing Si Herbal Tea Modulates Macrophage Polarization and Inflammatory Signaling in LPS-Induced Inflammation. Meng-Jiun Wei, et al. Int J Med Sci. 2024;21(15). PMC11610342, F7

JSHT alleviated LPS-induced inflammation in RAW 264.7 cells by modulating macrophage polarization. LPS induction results in the nuclear translocation of NFκB and activates the pERK/pJNK signaling pathway. It promotes macrophages to pro-inflammatory M1 polarization and increases the secretion of pro-inflammatory cytokines, such as TNF-α, IL-1β, and IL-6. JSHT-administration inhibits LPS-induced nuclear translocation of NFκB and downregulates the pERK/pJNK signaling pathway. It raises tendency of macrophages to anti-inflammatory M2 polarization and decreases the LPS-induced secretion of pro-inflammatory cytokines (TNF-α, IL-1β, and IL-6), while increases repair cytokines (TGF-β and IL-10)

Text mining of the figure suggests these Homo sapiens genes: IRF6, NFKB1, EIF2AK3, TNF, IL1A, IL1B, IL6, IL10
